# type I keratin, acidic
KEGG ortholog K07604
Symbol: KRT1

## Pathways
* Cornified envelope formation (map04382)
* Cadherin signaling (map04519)
* Estrogen signaling pathway (map04915)
* Staphylococcus aureus infection (map05150)

## Diseases
* Epidermolysis bullosa simplex (H00584)
* Woolly hair (H00667)
* Pachyonychia congenita (H00684)
* Bullous congenital ichthyosiform erythroderma (BCIE) (H00691)
* Ichthyosis hystrix (H00707)
* Naegeli-Franceschetti-Jadassohn syndrome (H00708)
* Epidermolytic palmoplantar keratoderma (H00722)
* Non-epidermolytic palmoplantar keratoderma (H00723)
* White sponge nevus (H00724)
* Meesmann corneal dystrophy (H00726)
* Ichthyosis with confetti (H00738)
* Dermatopathia pigmentosa reticularis (H00796)
* Familial cirrhosis (H02225)
* Focal nonepidermolytic palmoplantar keratoderma (H02263)
* Annular epidermolytic ichthyosis (H02265)
* Steatocystoma multiplex (H02954)

## Functional classification
* KEGG Orthology (KO) > Brite Hierarchies > Protein families: signaling and cellular processes > Cytoskeleton proteins
* KEGG Orthology (KO) > Brite Hierarchies > Protein families: signaling and cellular processes > Exosome
* Cytoskeleton proteins > Eukaryotic cytoskeleton proteins > Intermediate filaments > Intermediate filaments > Types I and II: Acidic and basic keratins
* Exosome > Exosomal proteins > Exosomal proteins of epithelial cells
* Exosome > Exosomal proteins > Exosomal proteins of other body fluids (saliva and urine)
* Exosome > Exosomal proteins > Exosomal proteins of colorectal cancer cells
* Exosome > Exosomal proteins > Exosomal proteins of melanoma cells

## Genes in model organisms
* Homo sapiens (human): 100653049, KRT40, KRT25, KRT28, KRT24, KRT23, KRT27, KRT26, KRT9, KRT10, KRT12, KRT13, KRT14, KRT15, KRT16, KRT17, KRT18, KRT19, KRT31, KRT32, KRT33A, KRT33B, KRT34, KRT35, KRT39, KRT20, KRT38, KRT37, KRT36
* Mus musculus (house mouse): Krt9, Krt31, Krt10, Krt13, Krt14, Krt15, Krt16, Krt17, Krt18, Krt19, Krt32, Krt33b, Krt34, Krt36, Krt27, Krt39, Krt12, Krt26, Krt40, Krt35, Krt20, Krt42, Krt25, Krt28, Krt33a, Krt24, Krt23
* Rattus norvegicus (rat): Krt9, Krt20, Krt24, Krt23, Krt40, Krt35, Krt36, Krt13, Krt15, Krt14, Krt17, Krt18, Krt25, Krt39, Krt33a, Krt34, Krt16, Krt28, Krt12, Krt19, Krt26, Krt10, Ka11, Krt33b, Krt31, Krt27, Krt32, Krt42, Krt18l1
* Danio rerio (zebrafish): krt17, krt98, cyt1, krt96, krt18a.1, krt18b, krt15, krt97, krt95, krt91, krt99, krt92, krt1-19e, krt18a.2, si:ch211-243g18.2, krt1-19d, krt93, krt1-c5, krt94, cyt1l

## Cross-references
* GO: 0045095

## References
* Kobayashi S et al. Demonstration of the pathogenic effect of point mutated keratin 9 in vivo. FEBS Lett 447:39-43 (1999) doi:10.1016/S0014-5793(99)00233-1
* McGowan KM and Coulombe PA. Keratin 17 expression in the hard epithelial context of the hair and nail, and its relevance for the pachyonychia congenita phenotype. J Invest Dermatol 114:1101-7 (2000) doi:10.1046/j.1523-1747.2000.00986.x
* Alibardi L. Immunodetection of type I acidic keratins associated to periderm granules during the transition of cornification from embryonic to definitive chick epidermis. Micron 65:51-61 (2014) doi:10.1016/j.micron.2014.04.002
